EC 1.16.5.1: ascorbate ferrireductase (transmembrane) (BRENDA)
Reaction: ascorbate[side 1] + Fe(III)[side 2] = monodehydroascorbate[side 1] + Fe(II)[side 2]
Class: Oxidoreductases > Oxidizing metal ions > With a quinone or similar compound as acceptor
Synonyms: ascorbate-dependent ferrireductase, CGCytb, chromaffin granule cytochrome b, Cybrd1, Cyt b561, Cyt-b561, cytb561, cytochrome b561, DCytb, duodenal cytochrome b, duodenal cytochrome b reductase 1, ferric reductase, LCytb, lysosomal cytochrome b, TCB, TCytb, TSCB